Curated chemical-gene interactions, Comparative Toxicogenomics Database
Organism: Canis lupus familiaris

Effects on cell and tissue processes:
- [the compound results in decreased activity of NOS1 protein] which results in decreased apoptotic process, in Dentate Gyrus, Neurons (PMID 9436549)

Compound: 7-nitroindazole (MeSH C080122)
